Organism: Salmonella typhi

Member: Anhydro-N-acetylmuramic acid kinase, gene anmK (STY1676), UniProt Q8Z6Q0, EC 2.7.1.170
  1,6-anhydro-N-acetyl-beta-muramate + ATP + H2O = N-acetyl-D-muramate 6-phosphate + ADP + H(+) [RHEA:24952]
  Evidence for the pathway: by sequence model
Member: N-acetylmuramic acid 6-phosphate etherase, gene murQ (STY2817), UniProt Q8Z4L2, EC 4.2.1.126
  N-acetyl-D-muramate 6-phosphate + H2O = N-acetyl-D-glucosamine 6-phosphate + (R)-lactate [RHEA:26410]
  Evidence for the pathway: by sequence model
Member: N-acetyl-D-glucosamine kinase, gene nagK (STY1260), UniProt Q8Z7H9, EC 2.7.1.59
  N-acetyl-D-glucosamine + ATP = N-acetyl-D-glucosamine 6-phosphate + ADP + H(+) [RHEA:17417]
  Evidence for the pathway: by sequence model
Member: Beta-hexosaminidase, gene nagZ (STY1249), UniProt Q8Z7I6, EC 3.2.1.52
  Hydrolysis of terminal non-reducing N-acetyl-D-hexosamine residues in N-acetyl-beta-D-hexosaminides.
  Location: Cytoplasm
  Evidence for the pathway: by sequence model

Pathway: peptidoglycan recycling (cell wall biogenesis) in Salmonella typhi.
